A biochemical reaction

[Equation]
Peregrinol diphosphate <=> Geranylgeranyl diphosphate + H2O

[Compounds]
- H2O (C00001, H2O)
- Geranylgeranyl diphosphate (C00353, C20H36O7P2)
- Peregrinol diphosphate (C21658)

[Substrate-product pairs]
- Geranylgeranyl diphosphate / Peregrinol diphosphate (RC03502)

Name of this reaction: geranylgeranyl-diphosphate hydratase (peregrinol-diphosphate-forming)
KEGG reaction R11821
Also called: peregrinol-diphosphate hydro-lyase

[Enzymes]
- peregrinol diphosphate synthase (EC 4.2.1.174)

[Cross-references]
- RHEA: 54655
